Compound: Oxidized ceramide
KEGG compound C23072

Properties:
Formula: C19H36NO3R

Reactions:
3-Dehydrosphinganine + Acyl-CoA <=> Oxidized ceramide + CoA (R13552, EC 2.3.1.-)
Oxidized ceramide <=> Dihydroceramide (R13564, EC 1.-.-.-)

Pathways:
Sphingolipid metabolism (map00600)
Metabolic pathways (map01100)

Comment:
Generic compound in reaction hierarchy

Cross-references:
PubChem: 519518009
